iEC1356_Bl21DE3: Sulfite metabolism
Organism: Escherichia coli BL21(DE3)
1 reaction and 1 gene.
The model file names no subsystems; reactions are grouped by the subsystem or pathway that their identifiers have in BiGG, VMH, KEGG or MetaCyc, so a group may be only a fragment of its pathway.

1. Cyanide sulfurtransferase (CYANST), EC 2.8.1.1
   Hydrogen cyanide + Thiosulfate -> H+ + Sulfite + Thiocyanate  (cytosol)
   Genes: ECD_RS17090